ENTPD1 (Homo sapiens): relations recorded in HumanCyc
The pairs below are inferred automatically from reactions and complexes. Any citations are for those, not for the pair itself.

ENTPD1 catalyses a step that follows the step catalysed by ATP5F1A [PMID 8529670, 8955160, 12110673]; ATP5F1B [PMID 8529670, 8955160, 12110673]; ATP5F1C [PMID 8529670, 8955160, 12110673]; ATP5F1D [PMID 8529670, 8955160, 12110673]; ATP5F1E [PMID 8529670, 8955160, 12110673]; ATP5MC1 [PMID 8529670, 8955160, 12110673]; ATP5MC2 [PMID 8529670, 8955160, 12110673]; ATP5MC3 [PMID 8529670, 8955160, 12110673]; ATP5ME [PMID 8529670, 8955160, 12110673]; ATP5MF [PMID 8529670, 8955160, 12110673]; ATP5MG [PMID 8529670, 8955160, 12110673]; ATP5PB [PMID 8529670, 8955160, 12110673]; ATP5PD [PMID 8529670, 8955160, 12110673]; ATP5PF [PMID 8529670, 8955160, 12110673]; ATP5PO [PMID 8529670, 8955160, 12110673]; ATP6V0A1 [PMID 8529670, 8955160, 9572882, 9916796, 10888887, 18157129 and 2 more]; ATP6V0B [PMID 8529670, 8955160, 9572882, 9916796, 10888887, 18157129 and 2 more]; ATP6V0C [PMID 8529670, 8955160, 9572882, 9916796, 10888887, 18157129 and 2 more]; ATP6V0D1 [PMID 8529670, 8955160, 9572882, 9916796, 10888887, 18157129 and 2 more]; ATP6V0E1 [PMID 8529670, 8955160, 9572882, 9916796, 10888887, 18157129 and 2 more]; ATP6V1A [PMID 8529670, 8955160, 9572882, 9916796, 10888887, 18157129 and 2 more]; ATP6V1B2 [PMID 8529670, 8955160, 9572882, 9916796, 10888887, 18157129 and 2 more]; ATP6V1C1 [PMID 8529670, 8955160, 9572882, 9916796, 10888887, 18157129 and 2 more]; ATP6V1D [PMID 8529670, 8955160, 9572882, 9916796, 10888887, 18157129 and 2 more]; ATP6V1E1 [PMID 8529670, 8955160, 9572882, 9916796, 10888887, 18157129 and 2 more].
ENTPD1 catalyses a step that follows the step catalysed by ATP6V1F [PMID 8529670, 8955160, 9572882, 9916796, 10888887, 18157129 and 2 more]; ATP6V1G1 [PMID 8529670, 8955160, 9572882, 9916796, 10888887, 18157129 and 2 more]; ATP6V1H [PMID 8529670, 8955160, 9572882, 9916796, 10888887, 18157129 and 2 more]; ATPAF1 [PMID 8529670, 8955160, 12110673]; ATPAF2 [PMID 8529670, 8955160, 12110673]; CA1 [PMID 8529670, 8955160]; CA10 [PMID 8529670, 8955160]; CA11 [PMID 8529670, 8955160]; CA13 [PMID 8529670, 8955160]; CA3 [PMID 8529670, 8955160]; CA4 [PMID 8529670, 8955160]; CA5A [PMID 8529670, 8955160]; CA5B [PMID 8529670, 8955160]; CA5BP1 [PMID 8529670, 8955160]; CA6 [PMID 8529670, 8955160]; CA7 [PMID 8529670, 8955160]; CA8 [PMID 8529670, 8955160]; CA9 [PMID 8529670, 8955160]; CAT [PMID 8529670, 8955160, 10666617, 12872997]; GUK1 [PMID 8529670, 8663313, 8955160]; MT-ATP6 [PMID 8529670, 8955160, 12110673]; MT-ATP8 [PMID 8529670, 8955160, 12110673]; NADK [PMID 8529670, 8955160, 11594753]; NAXD [PMID 8529670, 8955160, 21994945]; NME1 [PMID 31912, 237878, 1968061, 3511062, 4380255, 8529670 and 6 more].
ENTPD1 catalyses a step that follows the step catalysed by NME2 [PMID 31912, 237878, 1968061, 3511062, 4380255, 8529670 and 6 more]; NME2P1 [PMID 8529670, 8955160]; NME3 [PMID 31912, 237878, 1968061, 3511062, 4380255, 8529670 and 5 more]; NME4 [PMID 31912, 237878, 1968061, 3511062, 4380255, 8529670 and 6 more]; NME5 [PMID 31912, 237878, 1968061, 3511062, 4380255, 8529670 and 5 more]; NME6 [PMID 31912, 237878, 1968061, 3511062, 4380255, 8529670 and 5 more]; NME7 [PMID 31912, 237878, 1968061, 3511062, 4380255, 8529670 and 5 more]; NUDT10 [PMID 8529670, 8955160, 12121577]; NUDT11 [PMID 8529670, 8955160, 12121577]; NUDT5 [PMID 8529670, 8955160, 27257257]; PKLR [PMID 31912, 237878, 1968061, 3126495, 3511062, 4380255 and 6 more]; PKM [PMID 31912, 237878, 1854723, 1968061, 3511062, 4380255 and 6 more]; VDAC1 [PMID 8529670, 8955160]; VDAC2 [PMID 8529670, 8955160]; VDAC3 [PMID 8529670, 8955160]; VPS9D1 [PMID 8529670, 8955160, 12110673].
ENTPD1 catalyses a step that precedes the step catalysed by AK1 [PMID 8529670, 8955160]; AK2 [PMID 8529670, 8955160]; AK3 [PMID 8529670, 8955160]; AK4 [PMID 8529670, 8955160]; AK5 [PMID 8529670, 8955160, 10215863]; AK7 [PMID 8529670, 8955160]; AK8 [PMID 8529670, 8955160]; AMPD1 [PMID 8529670, 8955160]; AMPD2 [PMID 7646062, 8529670, 8955160, 15646034]; AMPD3 [PMID 8529670, 8955160]; CMPK1 [PMID 8955160, 11912132]; CMPK2 [PMID 8955160]; NT5C1A [PMID 8529670, 8955160, 8967393, 11133996]; NT5C1B [PMID 8529670, 8955160]; NT5C2 [PMID 692402, 6778226, 8529670, 8955160, 9676430]; NT5C3A [PMID 692402, 6778226, 8529670, 8955160, 9676430]; NT5E [PMID 8529670, 8955160]; UCKL1 [PMID 8955160].
ENTPD1 controls consumption of ADP(3-) [PMID 8529670, 8955160]; ATP(4-) [PMID 8529670, 8955160, 9676430]; UTP(4-) [PMID 8955160]; water [PMID 8529670, 8955160, 9676430].
ENTPD1 controls production of adenosine 5'-monophosphate(2-) [PMID 8529670, 8955160]; uridine 5'-monophosphate(2-) [PMID 8955160].